Organism: Pagothenia borchgrevinki (Bald rockcod) (Trematomus borchgrevinki)

Sub-pathway: (S)-lactate from pyruvate
Step 1 of 1: L-lactate dehydrogenase A chain, gene ldha, UniProt P69086, EC 1.1.1.27
  (S)-lactate + NAD(+) <=> pyruvate + NADH + H(+) [RHEA:23444]
  Location: Cytoplasm
  Evidence for the pathway: by similarity

Pathway: pyruvate fermentation to lactate (fermentation) in Pagothenia borchgrevinki (Bald rockcod) (Trematomus borchgrevinki).
